ZW10: pathway-derived functional interactions
Reactome functional interaction network. Organism: Homo sapiens.

ZW10 is acted on by [catalysis, same complex, shared input] PLK1.
ZW10 is acted on by [catalysis] CCNB1, CCNB2, CDK1, ESPL1.
ZW10 is functionally linked, without direction, to [same complex, same reaction, shared input] CDC42, DIAPH2.
ZW10 is functionally linked, without direction, to [same complex, shared input] AHCTF1, ARCN1, AURKB, B9D2, BIRC5, BNIP1, BUB1, BUB1B, BUB3, CDC20, CDCA5, CDCA8, CENPA, CENPC, CENPE, CENPF, CENPH, CENPI, CENPK, CENPL, CENPM, CENPN, CENPO, CENPP, CENPQ, CENPS, CENPT, CENPU, CKAP5, CLASP1, CLASP2, CLIP1, COPA, COPB1, COPB2, COPE, COPG1, COPG2, COPZ1, COPZ2, DSN1, DYNC1H1, DYNC1I1, DYNC1I2, DYNC1LI1, DYNC1LI2, DYNLL1, DYNLL2, EML4, ERCC6L, INCENP, ITGB3BP, KDELR1, KDELR2, KDELR3, KIF18A, KIF2A, KIF2B, KIF2C, KNL1, KNTC1, MAD1L1, MAD2L1, MAPRE1, MIS12, NDC80, NDE1, NDEL1, NSL1, NUDC, NUF2, NUP107, NUP133, NUP160, NUP37, NUP43, NUP85, NUP98, PAFAH1B1, PDS5A, PDS5B, PMF1, PPP1CC, RAB1B, RAD21, RANBP2, RANGAP1, RCC2, RPS27, SEC13, SEC22B, SEH1L, SGO1, SGO2, SKA1, SKA2, SMC1A, SMC3, SPC24, SPC25, SPDL1, STAG1, STAG2, STX18, SURF4, TAOK1, TMED10, TMED2, TMED3, TMED7, TMED9, USE1, WAPL, XPO1, ZWILCH, ZWINT.
ZW10 is functionally linked, without direction, to [same complex] NBAS, RINT1.
ZW10 is functionally linked, without direction, to [shared input] KIF11, KIF15, KIF22, KIF23, KIF26A, KIF3A, KIF3B, KIF3C, KIF4A, KIF4B, KIF5A, KIFAP3, KLC1, KLC2, RACGAP1.